Petromyzonol 24-sulfate
KEGG compound C16259
Also called: 5alpha-Cholan-3alpha,7alpha,12alpha-triol 24-sulfate

## Properties
- Formula: C24H42O7S
- Exact mass: 474.2651
- Mol weight: 474.65

## Reactions
- 3'-Phosphoadenylyl sulfate + Petromyzonol <=> Adenosine 3',5'-bisphosphate + Petromyzonol 24-sulfate (R07797, EC 2.8.2.31)

## Classification
- Lipids > ST  Sterol lipids > ST05 Steroid conjugates > ST0502 Sulfates

## Cross-references
- PubChem: 47205567
- ChEBI: 50109
- LIPIDMAPS: LMST05020018
- NIKKAJI: J1.939.760B
